Tricarboxylic acid cycle in Prochlorococcus marinus (strain MIT 9211)

Class: Carbohydrate metabolism

Sub-pathway: oxaloacetate from (S)-malate (quinone route)
Step 1 of 1: Probable malate:quinone oxidoreductase, gene mqo (P9211_04171), UniProt A9BE38, EC 1.1.5.4
  (S)-malate + a quinone = a quinol + oxaloacetate [RHEA:46012]
  Cofactors: FAD
  Evidence for the pathway: by sequence model
